# SCN5A
Organism: Homo sapiens
Protein name: Sodium channel protein type 5 subunit alpha

Ligands in cell-cell communication lists:
FGF13 (Fibroblast growth factor 13): listed by Baccin 2019 (via LIANA), CellTalkDB, Cellinker (via LIANA), EMBRACE (via LIANA), LIANA consensus, LRdb, NicheNet v2, OmniPath ligrecextra, Ramilowski 2015, connectomeDB2020, iTALK; secreted ligand; literature supported; inhibition; growth factor; PMID 21817159, 22705208, 20679355, 33961781
Ajmaline: listed by MetaLinksDB; metabolite inhibition; score 800
Aprindine: listed by MetaLinksDB; metabolite inhibition; score 830
Chloroform: listed by MetaLinksDB; metabolite inhibition; score 700
Cocaine: listed by MetaLinksDB; metabolite inhibition; score 800
Dibucaine: listed by MetaLinksDB; metabolite inhibition; score 800
Dyclonine: listed by MetaLinksDB; metabolite inhibition; score 823
FGF11 (Fibroblast growth factor 11): listed by NicheNet v2
FGF12 (Fibroblast growth factor 12): listed by NicheNet v2
FGF14 (Fibroblast growth factor 14): listed by NicheNet v2
Hexylcaine: listed by MetaLinksDB; metabolite inhibition; score 800
Lidocaine: listed by MetaLinksDB; metabolite inhibition; score 952
Phenytoin: listed by MetaLinksDB; metabolite inhibition; score 833
Proparacaine: listed by MetaLinksDB; metabolite inhibition; score 800
Quinidine: listed by MetaLinksDB; metabolite inhibition; score 800
Sunitinib: listed by MetaLinksDB; metabolite inhibition; score 700
Tocainide: listed by MetaLinksDB; metabolite inhibition; score 800
Valproic acid: listed by MetaLinksDB; metabolite inhibition; score 800